Kinetic measurements of one enzymatic reaction
Brassica napus: sinapine esterase (EC 3.1.1.49), Q3ZFI4. Source: Role of a GDSL lipase-like protein as sinapine esterase in Brassicaceae (PMID 18036206).
  - forward direction; tissue seedling; rate law Michaelis-Menten; 30 °C; concentration(3-Phenylpropionylcholine) 0.0004 M, Vmax 0.002525 ± 0.000124 katal g^-1, Km(3-Phenylpropionylcholine) 0.000101 ± 1.4e-05 M, Vmax/Km(3-Phenylpropionylcholine) 25 katal M^-1 g^-1

Reaction: H2O + 3-Phenylpropionylcholine <-> Choline + Phenylpropanoate (SABIO-RK)